# ahrC-recN

Organism: Bacillus subtilis 168
Source: DBTBS 4.1

Genes
Genes Synonyms Direction Genome position Function COG ID
ahrC
- 2522324..2522773 COG1438K
recN
- 2520557..2522287 COG0497L

Operon evidence: Genome analysis
Reference: Van Hoy BE & Hoch JA (1990)
Comments: Northern blotting results in BSORF show an ahrC-recN transcript, a yqiBCDE-yqxC-ahrC-recN transcript, and a yqiE-yqxC-ahrC-recN transcript.

Promoters

No Data

Terminator

Terminator sequence Absolute position Position from stop codon Free energy [kcal/mol] Downstream of
GGTAAGCTGCGCGAGAAGCGCAGCTTATTTTTTTCGTGC
     >>>>>>>     <<<<<<<
2520538..2520556
1..19
-16.2
recN
